RAS/RAF/MEK aberrant signaling and mechanisms of resistance to inhibition in melanoma
Strategies for Overcoming Resistance in Tumours Harboring BRAF Mutations. Nourah Mohammad Obaid, et al. Int J Mol Sci. 2017 Mar;18(3):585. PMC5372601, F1

RAS/RAF/MEK aberrant signaling and mechanisms of resistance to inhibition in melanoma. Oncogenic BRAFV600E cells become independent from external growth factors (GF) (triangle symbol marked with a X) and other stimuli leading to constitutive activation of the MAPK pathway. Increased MAPK signalling (four arrows) eventually leads to enhanced gene expression including MAP kinase phosphatases (DUSPs) and sprouty proteins (SPRYs). Despite elevation of those important inhibitory regulators (T lines) of the MAPK pathway, tumour cells adapt and rely on neighbour pathways, such as the PI3K pathway, to grow and survive, Furthermore, negative inhibitory mechanisms of the MAPK pathway, including inactivation of BRAF via ERK1/2, are now lessened (faded T) due to conformational changes in the BRAF. Conferred mechanisms of resistance to BRAF inhibitors including up-regulation of PDGFRB, RAS mutations, elevation of CRAF, BRAFV600E amplification, alternative splicing of BRAFV600E, elevation of COT (MAP3K8), MEK mutation, PTEN loss, PI3K and AKT mutations were highlighted in green.

Possible Homo sapiens genes, matched automatically to the figure's text: EGFR, GRB2, PTEN, MTOR
